A drug

[Properties]
- Formula: C55H95N16O13R
- Source: Paenibacillus polymyxa

[Efficacy]
- Antibacterial, Cell membrane function inhibitor

[Targets]
- Lipopolysaccharide

[Class]
- Antibacterial
- DG01579  Polypeptide antibiotic

This drug is Polymyxin B (INN).
KEGG drug D08401
Also called: Polysporin (TN)

[Classification]
- Anatomical Therapeutic Chemical (ATC) classification > A ALIMENTARY TRACT AND METABOLISM > A07 ANTIDIARRHEALS, INTESTINAL ANTIINFLAMMATORY/ANTIINFECTIVE AGENTS > A07A INTESTINAL ANTIINFECTIVES > A07AA Antibiotics > A07AA05 Polymyxin B
- Anatomical Therapeutic Chemical (ATC) classification > J ANTIINFECTIVES FOR SYSTEMIC USE > J01 ANTIBACTERIALS FOR SYSTEMIC USE > J01X OTHER ANTIBACTERIALS > J01XB Polymyxins > J01XB02 Polymyxin B
- Anatomical Therapeutic Chemical (ATC) classification > S SENSORY ORGANS > S01 OPHTHALMOLOGICALS > S01A ANTIINFECTIVES > S01AA Antibiotics > S01AA18 Polymyxin B
- Anatomical Therapeutic Chemical (ATC) classification > S SENSORY ORGANS > S02 OTOLOGICALS > S02A ANTIINFECTIVES > S02AA Antiinfectives > S02AA11 Polymyxin B
- Anatomical Therapeutic Chemical (ATC) classification > S SENSORY ORGANS > S03 OPHTHALMOLOGICAL AND OTOLOGICAL PREPARATIONS > S03A ANTIINFECTIVES > S03AA Antiinfectives > S03AA03 Polymyxin B
- Risk category of Japanese OTC drugs > Second-class OTC drugs > Inorganic and organic chemicals > Polymyxin B
- Drug groups > Antibacterial > DG01579  Polypeptide antibiotic > DG00083  Polymyxin B
- Antimicrobials > Antibacterials > Cell membrane function inhibitor > Polypeptide

[Comment]
- R: See Polymyxin B
- Same as: C11612
- ATC code: A07AA05 J01XB02 S01AA18 S02AA11 S03AA03
- Chemical structure group: DG00083
- Product (DG00083): D01066<JP/US>
- Product (mixture): D11086<US>

[Cross-references]
- CAS: 1404-26-8
- PubChem: 96025087
- ChEBI: 59063
- NIKKAJI: J301.776A
